Olfr1480 (MGI:MGI:3031314)
GO-CAM causal activity model. Organism: Mus musculus.

Annotated activities:
- Or5b121 acts causally upstream of or within G protein-coupled receptor signaling pathway [PMID 14611657]
- Or5b121 acts causally upstream of or within sensory perception of smell [PMID 14611657]
- Or5b121 has olfactory receptor activity [PMID 14611657]
Other statements:
- Or5b121 (located in membrane) [PMID 14611657]